Signaling by TGF-beta Receptor Complex in Cancer

Organism: Homo sapiens
Source: Reactome R-HSA-3304351

Signaling by the TGF-beta receptor complex is tumor suppressive, as it inhibits cell growth and promotes cell differentiation and apoptosis (Shipley et al. 1986, Hannon et al. 1994, Datto et al. 1995, Chen et al. 2002, Azar et al. 2009). TGF-beta signaling is frequently impaired in cancer, mostly through SMAD4 gene deletion or loss-of-function mutations (described in the pathway Loss of Function of SMAD4 in Cancer), which are especially frequent in pancreatic cancer (Hahn et al. 1996, Shi et al. 1997, Fleming et al. 2013). Signaling by TGF-beta receptor complex can also be disrupted by loss-of-function mutations in SMAD2 and SMAD3 (Fleming et al. 2013), as described in the pathway Loss of Function of SMAD2/SMAD3 in Cancer, or loss-of-function mutations in TGFBR2 (TGF-beta receptor II) (Markowitz et al. 1995, Garrigue-Antar et al. 1995, Parsons et al. 1995, Grady et al. 1999), as described in the pathway Loss of Function of TGFBR2 in Cancer, or TGFBR1 (TGF-beta receptor I) (Chen et al. 1998, Chen et al. 2001, Goudie et al. 2011), as described in the pathway Loss of Function of TGFBR1 in Cancer.
In advanced cancer, signaling by TGF-beta may be tumor promoting, as it induces epithelial-to-mesenchymal transition (EMT), thereby increasing invasiveness (Cui et al. 1996, Guasch et al. 2007, reviewed by Heldin et al. 2012).
Evidence (PubMed): 12150994, 21358634, 19834456, 7664267, 9214508, 7585632, 9927040, 8078588, 23139211, 7761852, 9809982, 8752208, 11406536, 11477574, 7777546, 8553070, 22710176, 2418960, 17936557

Part of: Diseases of signal transduction by growth factor receptors and second messengers
Contains the pathways:
- Loss of Function of TGFBR2 in Cancer
- Loss of Function of SMAD4 in Cancer
- Loss of Function of TGFBR1 in Cancer
- Loss of Function of SMAD2/3 in Cancer

Participating genes (sub-pathways included) (8): FKBP1A, SMAD2, SMAD3, SMAD4, TGFB1, TGFBR1, TGFBR2, ZFYVE9